# tuxobertinib
Type: synthetic organic

Targets:
1. epidermal growth factor receptor [EGFR] (inhibitor, inhibition; pIC50 6.3-6.5; human)
2. erb-b2 receptor tyrosine kinase 2 [ERBB2] (inhibitor, inhibition; pIC50 8.0-8.3; human)